ClgR regulon
Corynebacterium glutamicum ATCC 13032, RegPrecise 3

Biological process: Proteolysis
Effector: DNA damage
Regulator family: XRE
Regulator locus tag: cg2152
Regulog: ClgR - Corynebacteriaceae
Regulator type: Transcription factor
Regulation mode: activator
Size: 9 genes in 7 operons
Method: comparative genomics reconstruction; positions are relative to the first gene's start codon

Regulated operons:
- clpP1-clpP2. Site: AAACGCTGATAGCGAAC at -110 (score 4.7). Genes: clpP1 (cg2645): Clp protease (subunit 1); clpP2 (cg2644): Clp protease (subunit 2).
- clpC. Site: GTTCGCTACAGGCGTAC at -176 (score 5.5). Genes: clpC (cg2963): Clp protease.
- ylbL. Site: CAACGCTGTAAGCGAAC at -39 (score 4.5). Genes: ylbL (cg0893): Lon-like protease with PDZ domain.
- ptrB. Site: TGTCGCCAATGGCGAAC at -59 (score 4). Genes: ptrB (cg2873): Prolyl oligopeptidase.
- cg0297-recR. Site: GTAAGCCGAGAGCGAAC at -99 (score 4.8). Genes: cg0297: Conserved hypothetical protein; recR (cg0298): Recombination protein RecR.
- cg0892. Site: GTTCGCTTACAGCGTTG at -42 (score 5.4). Genes: cg0892: Conserved hypothetical protein.
- hflX. Site: GATCGCTCACGGCGTTG at -65 (score 5.1). Genes: hflX (cg2126): GTPase.
